iECH74115_1262: Cysteine Metabolism
Organism: Escherichia coli O157:H7 str. EC4115
14 reactions and 25 genes.

1. Alanyl aminopeptidase (cys-gly) (AMPTASECG), EC 3.4.11.2, 3.4.13.18, 3.4.11.23, 3.4.11.1, 3.4.13.-
   Cys Gly + H2O => L-Cysteine + Glycine  (cytosol)
   Genes: pepD or pepN or pepA or pepB

2. Cysteine Desulfhydrase (CYSDS), EC 4.4.1.28, 4.4.1.8, 4.4.1.1
   L-Cysteine + H2O => Hydrogen sulfide + Ammonium + Pyruvate  (cytosol)
   Genes: tnaA or metC

3. Cysteine synthase (CYSS), EC 2.5.1.47, 2.5.1.65
   O-Acetyl-L-serine + Hydrogen sulfide => Acetate + L-Cysteine + H+  (cytosol)
   Genes: cysK or cysM

4. D-cysteine desulfhydrase (CYSDDS), EC 4.4.1.15
   D-Cysteine + H2O => Hydrogen sulfide + Ammonium + Pyruvate  (cytosol)
   Genes: dcyD

5. L-cysteine sulfinic acid desulfurase (CYSSADS), EC 4.1.1.12, 4.4.1.1
   3-Sulfino-L-alanine + 2 H+ => L-Alanine + Sulfur dioxide  (cytosol)
   Genes: csdA

6. 3-mercaptopyruvate sulfurtransferase (MCPST), EC 2.8.1.2
   Hydrogen cyanide + Mercaptopyruvate => H+ + Pyruvate + Thiocyanate  (cytosol)
   Genes: sseA

7. Sulfate adenyltransferase (SADT2), EC 2.7.7.4
   ATP + GTP + H2O + Sulfate => Adenosine 5'-phosphosulfate + GDP + Phosphate + Diphosphate  (cytosol)
   Genes: cysN and cysD

8. Adenylyl-sulfate kinase (ADSK), EC 2.7.1.25
   Adenosine 5'-phosphosulfate + ATP => ADP + H+ + 3'-Phosphoadenylyl sulfate  (cytosol)
   Genes: cysC

9. Phosphoadenylyl-sulfate reductase (thioredoxin) (PAPSR), EC 1.8.4.8
   3'-Phosphoadenylyl sulfate + Reduced thioredoxin => 2 H+ + Adenosine 3',5'-bisphosphate + Sulfite + Oxidized thioredoxin  (cytosol)
   Genes: (cysH and ECH74115_3819) or (cysH and trx)

10. 3',5'-bisphosphate nucleotidase (BPNT), EC 3.1.3.7, 3.1.3.97
   H2O + Adenosine 3',5'-bisphosphate => AMP + Phosphate  (cytosol)
   Genes: cysQ

11. Sulfite reductase (NADPH2) (SULR), EC 1.8.1.2
   5 H+ + 3 NADPH + Sulfite => 3 H2O + Hydrogen sulfide + 3 NADP+  (cytosol)
   Genes: cysI and cysJ

12. Phosphoadenylyl-sulfate reductase (glutaredoxin) (PAPSR2), EC 1.8.4.8
   Glutaredoxin (reduced) + 3'-Phosphoadenylyl sulfate => Glutaredoxin (oxidized) + 2 H+ + Adenosine 3',5'-bisphosphate + Sulfite  (cytosol)
   Genes: (cysH and grxA) or (cysH and grxB) or (cysH and ECH74115_2366) or (cysH and grxC)

13. Serine O-acetyltransferase (SERAT), EC 2.3.1.30
   Acetyl-CoA + L-Serine <=> O-Acetyl-L-serine + CoA  (cytosol)
   Genes: cysE

14. S-sulfo-L-cysteine sulfite lyase (SCYSSL)
   2 Reduced glutathione + S-Sulfo-L-cysteine => L-Cysteine + Oxidized glutathione + H+ + Sulfite  (cytosol)